ModelSEED model template for microbial. Each reaction is followed by the functional roles that bring it into a model.

H2O + NADP + 9-octadecenal => NADPH + 6 H+ + calendate (rxn36458; gapfilling)
H2O + NAD + 9-octadecenal => NADH + 6 H+ + calendate (rxn36459; gapfilling)
H2O + NADP + 9-octadecenal => NADPH + 6 H+ + alpha-Eleostearic acid (rxn36462; gapfilling)
H2O + NAD + 9-octadecenal => NADH + 6 H+ + alpha-Eleostearic acid (rxn36463; gapfilling)
H2O + NADP + 9-octadecenal <=> NADPH + 2 H+ + Petroselinic acid (rxn36464; gapfilling)
H2O + NAD + 9-octadecenal <=> NADH + 2 H+ + Petroselinic acid (rxn36465; gapfilling)
H2O + NADP + 9-octadecenal <=> NADPH + 4 H+ + 6,9-linoleate (rxn36466; gapfilling)
H2O + NAD + 9-octadecenal <=> NADH + 4 H+ + 6,9-linoleate (rxn36467; gapfilling)
H2O + NADP + 9-octadecenal <=> NADPH + 4 H+ + Linoleate (rxn36468; gapfilling)
H2O + NAD + 9-octadecenal <=> NADH + 4 H+ + Linoleate (rxn36469; gapfilling)
H2O + NADP + 9-octadecenal <=> NADPH + 6 H+ + Linolenate (rxn36470; gapfilling)
H2O + NAD + 9-octadecenal <=> NADH + 6 H+ + Linolenate (rxn36471; gapfilling)
H2O + NADP + 9-octadecenal <=> NADPH + 2 H+ + Oleate (rxn36472; gapfilling)
H2O + NADP + 9-octadecenal => NADPH + ocdca (rxn36473; gapfilling)
H2O + NAD + 9-octadecenal <=> NADH + 2 H+ + Oleate (rxn36474; gapfilling)
H2O + NAD + 9-octadecenal => NADH + ocdca (rxn36475; gapfilling)
H2O + NADP + Fluoroacetaldehyde <=> NADPH + 2 H+ + HFA (rxn36476; gapfilling)
H2O + NADP + (E)-2-penten-1-al => NADPH + Valerate (rxn36481; gapfilling)
H2O + NAD + (E)-2-penten-1-al => NADH + Valerate (rxn36482; gapfilling)
H2O + NADP + (15Z)-tetracos-15-enal => NADPH + tetracosanoate (rxn36489; gapfilling)
H2O + NAD + (15Z)-tetracos-15-enal => NADH + tetracosanoate (rxn36490; gapfilling)
H2O + NADP + docosanal <=> NADPH + 4 H+ + Erucic acid (rxn36493; gapfilling)
H2O + NAD + docosanal <=> NADH + 4 H+ + Erucic acid (rxn36494; gapfilling)
H2O + NADP + 1-Octanal <=> NADPH + 2 H+ + octanoate (rxn36495; gapfilling)
NADPH + octanoate => H2O + NADP + 6 H+ + alpha-Tolualdehyde (rxn36496; gapfilling)
NADH + octanoate => H2O + NAD + 6 H+ + alpha-Tolualdehyde (rxn36497; gapfilling)
H2O + NADP + D-Lactaldehyde <=> NADPH + 2 H+ + D-Lactate (rxn36498; gapfilling)
H2O + NADP + D-Lactaldehyde <=> NADPH + 2 H+ + L-Lactate (rxn36499; gapfilling)
H2O + NAD + D-Lactaldehyde <=> NADH + 2 H+ + L-Lactate (rxn36500; gapfilling)
H2O + NADP + D-Lactaldehyde => NADPH + Pyruvate + 4 H+ (rxn36501; gapfilling)
H2O + NAD + D-Lactaldehyde => NADH + Pyruvate + 4 H+ (rxn36502; gapfilling)
H2O + NADP + Decanal <=> NADPH + 2 H+ + Decanoate (rxn36505; gapfilling)
H2O + NADP + Heptanal <=> NADPH + 2 H+ + HPA (rxn36514; gapfilling)
H2O + NADP + hexacosanal <=> NADPH + 2 H+ + hexacosanoate (rxn36515; gapfilling)
H2O + NADP + 20-hexacosenal => NADPH + hexacosanoate (rxn36516; gapfilling)
H2O + NAD + 20-hexacosenal => NADH + hexacosanoate (rxn36517; gapfilling)
H2O + NADP + 5-hexacosenal => NADPH + hexacosanoate (rxn36518; gapfilling)
H2O + NAD + 5-hexacosenal => NADH + hexacosanoate (rxn36519; gapfilling)
H2O + NADP + 2 H+ + 17,20-hexacosadienal => NADPH + hexacosanoate (rxn36520; gapfilling)
H2O + NAD + 2 H+ + 17,20-hexacosadienal => NADH + hexacosanoate (rxn36521; gapfilling)
H2O + NADP + octacosanal <=> NADPH + 2 H+ + montanate (rxn36522; gapfilling)
H2O + NADP + 5-octacosenal => NADPH + montanate (rxn36523; gapfilling)
H2O + NAD + 5-octacosenal => NADH + montanate (rxn36524; gapfilling)
H2O + NADP + 19-octacosenal => NADPH + montanate (rxn36525; gapfilling)
H2O + NAD + 19-octacosenal => NADH + montanate (rxn36526; gapfilling)
H2O + NADP + 2 H+ + 19,22-octacosadienal => NADPH + montanate (rxn36527; gapfilling)
H2O + NAD + 2 H+ + 19,22-octacosadienal => NADH + montanate (rxn36528; gapfilling)
H2O + NADP + 2 H+ + 16,19-octacosadienal => NADPH + montanate (rxn36529; gapfilling)
H2O + NAD + 2 H+ + 16,19-octacosadienal => NADH + montanate (rxn36530; gapfilling)
H2O + NADP + tetradecanal <=> NADPH + 2 H+ + Myristic acid (rxn36531; gapfilling)
H2O + NADP + triacontanal <=> NADPH + 2 H+ + melissate (rxn36532; gapfilling)
H2O + NADP + 2 H+ + 21,24-triacontadienal => NADPH + melissate (rxn36533; gapfilling)
H2O + NAD + 2 H+ + 21,24-triacontadienal => NADH + melissate (rxn36534; gapfilling)
H2O + NADP + 5-triacontenal => NADPH + melissate (rxn36535; gapfilling)
H2O + NAD + 5-triacontenal => NADH + melissate (rxn36536; gapfilling)
H2O + NADP + 16-triacontenal => NADPH + melissate (rxn36537; gapfilling)
H2O + NAD + 16-triacontenal => NADH + melissate (rxn36538; gapfilling)
H2O + NADP + docosanal <=> NADPH + 2 H+ + Docosanoate (rxn36539; gapfilling)
H2O + NAD + docosanal <=> NADH + 2 H+ + Docosanoate (rxn36540; gapfilling)
H2O + NADP + Dodecanal <=> NADPH + 2 H+ + ddca (rxn36541; gapfilling)
H2O + NADP + dotriacontanal <=> NADPH + 2 H+ + dotriacontanoate (rxn36542; gapfilling)
H2O + NAD + dotriacontanal <=> NADH + 2 H+ + dotriacontanoate (rxn36543; gapfilling)
H2O + NADP + eicosanal <=> NADPH + 8 H+ + 8,11,14-Icosatrienoate (rxn36544; gapfilling)
H2O + NAD + eicosanal <=> NADH + 8 H+ + 8,11,14-Icosatrienoate (rxn36545; gapfilling)
H2O + NADP + eicosanal <=> NADPH + 10 H+ + eicosatetraenoate (rxn36546; gapfilling)
H2O + NAD + eicosanal <=> NADH + 10 H+ + eicosatetraenoate (rxn36547; gapfilling)
H2O + NADP + eicosanal <=> NADPH + 6 H+ + 11Z, 13Z-eicosadienoate (rxn36548; gapfilling)
H2O + NAD + eicosanal <=> NADH + 6 H+ + 11Z, 13Z-eicosadienoate (rxn36549; gapfilling)
H2O + NADP + eicosanal <=> NADPH + 6 H+ + 11E, 13E-eicosadienoate (rxn36550; gapfilling)
H2O + NAD + eicosanal <=> NADH + 6 H+ + 11E, 13E-eicosadienoate (rxn36551; gapfilling)
H2O + NADP + eicosanal <=> NADPH + 6 H+ + (11Z,13E)-eicosadienoate (rxn36552; gapfilling)
H2O + NAD + eicosanal <=> NADH + 6 H+ + (11Z,13E)-eicosadienoate (rxn36553; gapfilling)
H2O + NADP + eicosanal <=> NADPH + 6 H+ + (11E,13Z)-eicosadienoate (rxn36554; gapfilling)
H2O + NAD + eicosanal <=> NADH + 6 H+ + (11E,13Z)-eicosadienoate (rxn36555; gapfilling)
H2O + NADP + tetracosanal <=> NADPH + 2 H+ + tetracosanoate (rxn36556; gapfilling)
H2O + NAD + tetracosanal <=> NADH + 2 H+ + tetracosanoate (rxn36557; gapfilling)
H2O + NADP + tetradecanal <=> NADPH + 6 H+ + 3,5-tetradecadienoate (rxn36558; gapfilling)
H2O + NAD + tetradecanal <=> NADH + 6 H+ + 3,5-tetradecadienoate (rxn36559; gapfilling)
H2O + NADP + tetratriacontanal <=> NADPH + 2 H+ + geddate (rxn36560; gapfilling)
H2O + NAD + tetratriacontanal <=> NADH + 2 H+ + geddate (rxn36561; gapfilling)
H2O + NADP + (3Z)-nonenal => NADPH + Nonanoate (rxn36589; gapfilling)
H2O + NAD + (3Z)-nonenal => NADH + Nonanoate (rxn36590; gapfilling)
H2O + NADP + pentanal <=> NADPH + 2 H+ + Valerate (rxn36641; gapfilling)
H2O + NADP + L-Lactaldehyde <=> NADPH + 2 H+ + D-Lactate (rxn36644; gapfilling)
H2O + NAD + L-Lactaldehyde <=> NADH + 2 H+ + D-Lactate (rxn36645; gapfilling)
H2O + NADP + 2-Oxopropanal <=> NADPH + D-Lactate (rxn36646; gapfilling)
H2O + NAD + 2-Oxopropanal <=> NADH + D-Lactate (rxn36647; gapfilling)
H2O + NADP + hexanal <=> NADPH + 2 H+ + Hexanoate (rxn36648; gapfilling)
H2O + NADP + 2-Oxopropanal <=> NADPH + L-Lactate (rxn36651; gapfilling)
H2O + NAD + 2-Oxopropanal <=> NADH + L-Lactate (rxn36652; gapfilling)
H2O + NADP + L-Lactaldehyde => NADPH + Pyruvate + 4 H+ (rxn36653; gapfilling)
H2O + NAD + L-Lactaldehyde => NADH + Pyruvate + 4 H+ (rxn36654; gapfilling)
H2O + N-Acetyl-L-glutamate <=> L-Glutamate + Acetate (rxn36655; gapfilling)
H2O + N-Acetylmethionine <=> Acetate + L-Methionine (rxn36656; gapfilling)
CTP + H+ + distearoyl phosphatidate <=> PPi + CDP-1,2-dioctadecanoylglycerol (rxn36659; gapfilling)
H2O + D-Alanine + Vitamin K1 => NH3 + Pyruvate + Phytonadiol (rxn36671; gapfilling)
H2O + D-Alanine + 2-Demethylmenaquinone 8 => NH3 + Pyruvate + 2-Demethylmenaquinol 8 (rxn36672; gapfilling)
H2O + D-Alanine + Ubiquinone-8 <=> NH3 + Pyruvate + Ubiquinol-8 (rxn36673; gapfilling)
H2O + D-Alanine + Ubiquinone-9 <=> NH3 + Pyruvate + ubiquinol(9) (rxn36674; gapfilling)
H2O + D-Alanine + Ubidecarenone <=> NH3 + Pyruvate + ubiquinol(10) (rxn36675; gapfilling)
CTP + Deoxycytidine => H+ + CDP + dCMP (rxn36681; gapfilling)
dATP + Deoxycytidine => H+ + dADP + dCMP (rxn36682; gapfilling)
dCTP + Deoxycytidine => H+ + dCMP + dCDP (rxn36683; gapfilling)
dGTP + Deoxycytidine => H+ + dCMP + dGDP (rxn36684; gapfilling)
dUTP + Deoxycytidine => H+ + dCMP + dUDP (rxn36685; gapfilling)
GTP + Deoxycytidine => GDP + H+ + dCMP (rxn36686; gapfilling)
ITP + Deoxycytidine => H+ + IDP + dCMP (rxn36687; gapfilling)
TTP + Deoxycytidine => H+ + dCMP + dTDP (rxn36688; gapfilling)
UTP + Deoxycytidine => UDP + H+ + dCMP (rxn36689; gapfilling)
Butyryl-CoA + 1,2-dibutyrin => CoA + Tributyrin (rxn36690; gapfilling)
Palmitoyl-CoA + 1,2-dipalmitoylglycerol => CoA + glycerol tripalmitate (rxn36691; gapfilling)
ATP + 1,2-dipalmitoylglycerol => ADP + H+ + dipalmitoyl phosphatidate (rxn36694; gapfilling)
S-Dihydroorotate + Vitamin K1 => Orotate + Phytonadiol (rxn36696; gapfilling)
S-Dihydroorotate + 2-Demethylmenaquinone 8 => Orotate + 2-Demethylmenaquinol 8 (rxn36697; gapfilling)
S-Dihydroorotate + Ubiquinone-9 => Orotate + ubiquinol(9) (rxn36698; gapfilling)
S-Dihydroorotate + Ubidecarenone => Orotate + ubiquinol(10) (rxn36699; gapfilling)
D-Lactate + Vitamin K1 => Pyruvate + Phytonadiol (rxn36705; gapfilling)
D-Lactate + 2-Demethylmenaquinone 8 => Pyruvate + 2-Demethylmenaquinol 8 (rxn36706; gapfilling)
D-Lactate + Ubiquinone-9 <=> Pyruvate + ubiquinol(9) (rxn36707; gapfilling)
D-Lactate + Ubidecarenone <=> Pyruvate + ubiquinol(10) (rxn36708; gapfilling)
CDPethanolamine + 1,2-dipalmitoylglycerol => CMP + H+ + 1,2-dipalmitoyl-phosphatidyl-ethanolamine (rxn36716; gapfilling)
ATP + L-Glutamate + 5,10-methylenetetrahydropteroyl tri-L-glutamate => ADP + Phosphate + H+ + 5,10-methylenetetrahydropteroyl tetra-L-glutamate (rxn36719; gapfilling)
ATP + L-Glutamate + 5,10-methylenetetrahydropteroyl tetra-L-glutamate => ADP + Phosphate + H+ + 5,10-methylenetetrahydropteroyl penta-L-glutamate (rxn36720; gapfilling)
NADP + beta-D-Fructose <=> NADPH + H+ + 5-Dehydro-D-fructose (rxn36725; gapfilling)
beta-D-Glucose + Ubiquinone-8 => Gluconolactone + Ubiquinol-8 (rxn36726; gapfilling)
beta-D-Glucose + Ubiquinone-9 => Gluconolactone + ubiquinol(9) (rxn36727; gapfilling)
beta-D-Glucose + Ubidecarenone => Gluconolactone + ubiquinol(10) (rxn36728; gapfilling)
beta-D-Glucose <=> beta-D-Fructose (rxn36732; gapfilling)
ATP + alpha-D-Glucose => ADP + H+ + D-Hexose 6-phosphate (rxn36735; gapfilling)
ATP + beta-D-Fructose => ADP + H+ + D-Hexose 6-phosphate (rxn36736; gapfilling)
ATP + alpha-D-Mannose => ADP + H+ + D-Hexose 6-phosphate (rxn36738; gapfilling)
ATP + beta-D-Glucose => ADP + H+ + D-Hexose 6-phosphate (rxn36739; gapfilling)
O2 + 4 Quinol => 2 H2O + 4 p-Benzosemiquinone (rxn36752; gapfilling)
O2 + 4 Catechol => 2 H2O + 4 o-Benzosemiquinone (rxn36753; gapfilling)
H2O + 1-(9Z,12Z-octadecadienoyl)-sn-glycero-3-phosphocholine <=> H+ + Glycerophosphocholine + Linoleate (rxn36755; gapfilling)
L-Malate + Vitamin K1 => Oxaloacetate + Phytonadiol (rxn36757; gapfilling)
L-Malate + p-Benzosemiquinone => Oxaloacetate + H+ + Quinol (rxn36758; gapfilling)
L-Malate + 2-Demethylmenaquinone 8 => Oxaloacetate + 2-Demethylmenaquinol 8 (rxn36759; gapfilling)
L-Malate + Ubiquinone-9 <=> Oxaloacetate + ubiquinol(9) (rxn36761; gapfilling)
L-Malate + Ubidecarenone <=> Oxaloacetate + ubiquinol(10) (rxn36762; gapfilling)
NADP + D-Mannitol <=> NADPH + H+ + beta-D-Fructose (rxn36770; gapfilling)
NAD + D-Mannitol <=> NADH + H+ + beta-D-Fructose (rxn36771; gapfilling)
NADH + H+ + Ubiquinone-9 => NAD + ubiquinol(9) (rxn36772; gapfilling)
NADH + H+ + Ubidecarenone => NAD + ubiquinol(10) (rxn36773; gapfilling)
NADPH + H+ + 2-Hexaprenyl-3-methyl-6-methoxy-1,4-benzoquinone => NADP + 2-hexaprenyl-3-methyl-6-methoxy-1,4-benzoquinol (rxn36779; gapfilling)
NADH + H+ + 2-Hexaprenyl-3-methyl-6-methoxy-1,4-benzoquinone => NAD + 2-hexaprenyl-3-methyl-6-methoxy-1,4-benzoquinol (rxn36780; gapfilling)
NADPH + H+ + Vitamin K1 => NADP + Phytonadiol (rxn36783; gapfilling)
NADPH + p-Benzosemiquinone => NADP + Quinol (rxn36784; gapfilling)
NADH + p-Benzosemiquinone => NAD + Quinol (rxn36785; gapfilling)
NADPH + beta-Tocopherol <=> NADP + H+ + 2,3-Dimethyl-5-phytylquinol (rxn36786; gapfilling)
NADH + beta-Tocopherol <=> NAD + H+ + 2,3-Dimethyl-5-phytylquinol (rxn36787; gapfilling)
NADPH + delta-Tocopherol <=> NADP + 7 H+ + 2-methyl-6-geranylgeranyl-1,4-benzoquinol (rxn36794; gapfilling)
NADH + delta-Tocopherol <=> NAD + 7 H+ + 2-methyl-6-geranylgeranyl-1,4-benzoquinol (rxn36795; gapfilling)
NADPH + H+ + DMK-6 => NADP + DMKH2-6 (rxn36796; gapfilling)
NADH + H+ + DMK-6 => NAD + DMKH2-6 (rxn36797; gapfilling)
NADPH + H+ + DMK-7 => NADP + DMKH2-7 (rxn36798; gapfilling)
NADH + H+ + DMK-7 => NAD + DMKH2-7 (rxn36799; gapfilling)
NADPH + H+ + DMK-9 => NADP + DMKH2-9 (rxn36800; gapfilling)
NADH + H+ + DMK-9 => NAD + DMKH2-9 (rxn36801; gapfilling)
NADPH + H+ + DMK-10 => NADP + DMKH2-10 (rxn36802; gapfilling)
NADH + H+ + DMK-10 => NAD + DMKH2-10 (rxn36803; gapfilling)
NADPH + H+ + DMK-11 => NADP + DMKH2-11 (rxn36804; gapfilling)
NADH + H+ + DMK-11 => NAD + DMKH2-11 (rxn36805; gapfilling)
NADPH + H+ + DMK-12 => NADP + demethylmenaquinol-12 (rxn36806; gapfilling)
NADH + H+ + DMK-12 => NAD + demethylmenaquinol-12 (rxn36807; gapfilling)
NADPH + H+ + DMK-13 => NADP + DMKH2-13 (rxn36808; gapfilling)
NADH + H+ + DMK-13 => NAD + DMKH2-13 (rxn36809; gapfilling)
NADH + H+ + Menaquinone6 => NAD + Menaquinol6 (rxn36810; gapfilling)
NADPH + H+ + Menaquinone 7 => NADP + MKH2-7 (rxn36811; gapfilling)
NADPH + H+ + MK-9 => NADP + MKH2-9 (rxn36812; gapfilling)
NADH + H+ + MK-9 => NAD + MKH2-9 (rxn36813; gapfilling)
NADPH + H+ + MK-10 => NADP + MKH2-10 (rxn36816; gapfilling)
NADH + H+ + MK-10 => NAD + MKH2-10 (rxn36817; gapfilling)
NADPH + H+ + MK-11 => NADP + MKH2-11 (rxn36818; gapfilling)
NADH + H+ + MK-11 => NAD + MKH2-11 (rxn36819; gapfilling)
NADPH + H+ + MK-12 => NADP + MKH2-12 (rxn36820; gapfilling)
NADH + H+ + MK-12 => NAD + MKH2-12 (rxn36821; gapfilling)
NADPH + H+ + MK-13 => NADP + MKH2-13 (rxn36822; gapfilling)
NADH + H+ + MK-13 => NAD + MKH2-13 (rxn36823; gapfilling)
NADP + 2-Octaprenyl-6-methoxy-1,4-benzoquinol => NADPH + 7 H+ + chlorobiumquinone (rxn36836; gapfilling)
NAD + 2-Octaprenyl-6-methoxy-1,4-benzoquinol => NADH + 7 H+ + chlorobiumquinone (rxn36837; gapfilling)
NADPH + H+ + Ubiquinone-9 => NADP + ubiquinol(9) (rxn36840; gapfilling)
NADPH + H+ + Ubidecarenone => NADP + ubiquinol(10) (rxn36841; gapfilling)
NADPH + delta-Tocopherol <=> NADP + H+ + 2-Methyl-6-phytylquinol (rxn36844; gapfilling)
NADH + delta-Tocopherol <=> NAD + H+ + 2-Methyl-6-phytylquinol (rxn36845; gapfilling)
NADPH + gamma-Tocopherol <=> NADP + H+ + 2,3-Dimethyl-5-phytylquinol (rxn36846; gapfilling)
NADH + gamma-Tocopherol <=> NAD + H+ + 2,3-Dimethyl-5-phytylquinol (rxn36847; gapfilling)
NADPH + H+ + Ubiquinone-6 => NADP + QH2 (rxn36849; gapfilling)
NADH + H+ + Ubiquinone-6 => NAD + Ubiquinol-6 (rxn36851; gapfilling)
NADH + H+ + Menaquinone 7 => NAD + MKH2-7 (rxn36889; gapfilling)
H2O + dADP => Phosphate + H+ + dAMP (rxn36934; gapfilling)
H2O + dUDP => Phosphate + H+ + dUMP (rxn36935; gapfilling)
H2O + phosphatidylglycerophosphate (dioctadecanoyl, n-C18:0) <=> Phosphate + phosphatidylglycerol (dioctadecanoyl, n-C18:0) (rxn36936; gapfilling)
H2O + 1,2-dipalmitoyl-phosphatidylglycerol-phosphate <=> Phosphate + 1,2-dihexadecanoyl-sn-glycero-3-phospho-(1'-sn-glycerol) (rxn36937; gapfilling)
Glycerol-3-phosphate + CDP-1,2-dioctadecanoylglycerol => CMP + H+ + phosphatidylglycerophosphate (dioctadecanoyl, n-C18:0) (rxn36951; gapfilling)
H+ + phosphatidylserine (dioctadecanoyl, n-C18:0) => CO2 + phosphatidylethanolamine (dioctadecanoyl, n-C18:0) (rxn36958; gapfilling)
H+ + 1,2-dipalmitoyl-phosphatidylserine => CO2 + 1,2-dipalmitoyl-phosphatidyl-ethanolamine (rxn36959; gapfilling)
H+ + 1-Hexadecanoyl-2-(9Z-octadecenoyl)-sn-glycero-3-phosphoserine => CO2 + 1-Hexadecanoyl-2-(9Z-octadecenoyl)-sn-glycero-3-phosphoethanolamine (rxn36960; gapfilling)
H+ + 1-16:0-2-18:2-phosphatidylserine => CO2 + 1-16:0-2-18:2-phosphatidylethanolamine (rxn36961; gapfilling)
H+ + 1-16:0-2-18:3-phosphatidylserine => CO2 + 1-16:0-2-18:3-phosphatidylethanolamine (rxn36962; gapfilling)
H+ + 1-(9Z-hexadecenoyl)-2-(9Z,12Z,15Z-octadecatrienoyl)-sn-glycero-3-phosphoserine => CO2 + 1-(9Z-hexadecenoyl)-2-(9Z,12Z,15Z-octadecatrienoyl)-sn-glycero-3-phosphoethanolamine (rxn36963; gapfilling)
H+ + 1-18:0-2-18:1-phosphatidylserine => CO2 + 1-18:0-2-18:1-phosphatidylethanolamine (rxn36964; gapfilling)
H+ + 1-18:0-2-18:2-phosphatidylserine => CO2 + 1-18:0-2-18:2-phosphatidylethanolamine (rxn36965; gapfilling)
H+ + 1-18:0-2-18:3-phosphatidylserine => CO2 + 1-18:0-2-18:3-phosphatidylethanolamine (rxn36966; gapfilling)
H+ + 1-(9Z-octadecenoyl)-2-(9Z,12Z-octadecadienoyl)-sn-glycero-3-phosphoserine => CO2 + 1-(9Z-octadecenoyl)-2-(9Z,12Z-octadecadienoyl)-sn-glycero-3-phosphoethanolamine (rxn36967; gapfilling)
H+ + 1,2-(9Z,12Z,15Z-octadecatrienoyl)-sn-glycero-3-phosphoserine => CO2 + 1,2-(9Z,12Z,15Z-octadecatrienoyl)-sn-glycero-3-phosphoethanolamine (rxn36968; gapfilling)
H+ + 1-20:0-2-18:2-phosphatidylserine => CO2 + 1-20:0-2-18:2-phosphatidylethanolamine (rxn36969; gapfilling)
H+ + 1-(11Z-eicosenoyl)-2-(9Z,12Z-octadecadienoyl)-sn-glycero-3-phosphoserine => CO2 + 1-(11Z-eicosenoyl)-2-(9Z,12Z-octadecadienoyl)-sn-glycero-3-phosphoethanolamine (rxn36970; gapfilling)
H+ + 1-20:0-2-18:3-phosphatidylserine => CO2 + 1-20:0-2-18:3-phosphatidylethanolamine (rxn36971; gapfilling)
H+ + 1-(11Z-eicosenoyl)-2-(9Z,12Z,15Z-octadecadienoyl)-sn-glycero-3-phosphoserine => CO2 + 1-(11Z-eicosenoyl)-2-(9Z,12Z,15Z-octadecatrienoyl)-sn-glycero-3-phosphoethanolamine (rxn36972; gapfilling)
H+ + 1-(11Z,14Z-eicosadienoyl)-2-(9Z,12Z-octadecatrienoyl)-sn-glycero-3-phosphoserine => CO2 + 1-(11Z,14Z-eicosadienoyl)-2-(9Z,12Z-octadecadienoyl)-sn-glycero-3-phosphoethanolamine (rxn36973; gapfilling)
H+ + 1-(11Z,14Z-eicosadienoyl)-2-(9Z,12Z,15Z-octadecadienoyl)-sn-glycero-3-phosphoserine => CO2 + 1-(11Z,14Z-eicosadienoyl)-2-(9Z,12Z,15Z-octadecatrienoyl)-sn-glycero-3-phosphoethanolamine (rxn36974; gapfilling)
H+ + 1-(11Z,14Z,17Z-eicosatrienoyl)-2-(9Z,12Z,15Z-octadecadienoyl)-sn-glycero-3-phosphoserine => CO2 + 1-(11Z,14Z,17Z-eicosatrienoyl)-2-(9Z,12Z,15Z-octadecatrienoyl)-sn-glycero-3-phosphoethanolamine (rxn36975; gapfilling)
H+ + 1-22:0-2-18:3-phosphatidylserine => CO2 + 1-22:0-2-18:3-phosphatidylethanolamine (rxn36976; gapfilling)
H+ + 1-24:0-2-18:2-phosphatidylserine => CO2 + 1-24:0-2-18:2-phosphatidylethanolamine (rxn36977; gapfilling)
H+ + 1-24:0-2-18:3-phosphatidylserine => CO2 + 1-24:0-2-18:3-phosphatidylethanolamine (rxn36978; gapfilling)
H+ + 1-(15Z-tetracosenoyl)-2-(9Z,12Z-octadecadienoyl)-sn-glycero-3-phosphoserine => CO2 + 1-(15Z-tetracosenoyl)-2-(9Z,12Z-octadecadienoyl)-sn-glycero-3-phosphoethanolamine (rxn36979; gapfilling)
H+ + 1-(15Z-tetracosenoyl)-2-(9Z,12Z,15Z-octadecadienoyl)-sn-glycero-3-phosphoserine => CO2 + 1-(15Z-tetracosenoyl)-2-(9Z,12Z,15Z-octadecatrienoyl)-sn-glycero-3-phosphoethanolamine (rxn36980; gapfilling)
L-Serine + CDP-1,2-dioctadecanoylglycerol => CMP + H+ + phosphatidylserine (dioctadecanoyl, n-C18:0) (rxn37004; gapfilling)
L-Serine + CDP-1,2-dipalmitoylglycerol => CMP + H+ + 1,2-dipalmitoyl-phosphatidylserine (rxn37005; gapfilling)
H2O + 1,2-dihexadecanoyl-sn-glycero-3-phosphocholine => H+ + Phosphocholine + 1,2-dipalmitoylglycerol (rxn37010; gapfilling)
NADP + L-Proline <=> NADPH + 2 H+ + 1-Pyrroline-2-carboxylate (rxn37012; gapfilling)
NAD + L-Proline <=> NADH + 2 H+ + 1-Pyrroline-2-carboxylate (rxn37013; gapfilling)
2 NADPH + 2 H+ + 4-Nitrobenzoic acid <=> H2O + 2 NADP + 4-hydroxylaminobenzoate (rxn37016; gapfilling)
2 NADH + 2 H+ + 4-Nitrobenzoic acid <=> H2O + 2 NAD + 4-hydroxylaminobenzoate (rxn37017; gapfilling)
ATP + beta-D-Ribofuranose => ADP + H+ + ribose-5-phosphate (rxn37018; gapfilling)
beta-D-Ribofuranose <=> D-Ribulose (rxn37019; gapfilling)
5 H+ + IdB 1027 <=> (-)-Epicatechin (rxn37029; gapfilling)
H2O + NADP + 3-sulfopropaldehyde <=> NADPH + 2 H+ + 3-sulfopropanoate (rxn37031; gapfilling)
H2O + NAD + 3-sulfopropaldehyde <=> NADH + 2 H+ + 3-sulfopropanoate (rxn37032; gapfilling)
2 H2O + NADP + delta1-Piperideine-6-L-carboxylate <=> NADPH + H+ + L-2-Aminoadipate (rxn37033; gapfilling)
Ethanol + Ubiquinone-8 <=> Acetaldehyde + Ubiquinol-8 (rxn37034; gapfilling)
Ethanol + Ubiquinone-9 <=> Acetaldehyde + ubiquinol(9) (rxn37035; gapfilling)
Ethanol + Ubidecarenone <=> Acetaldehyde + ubiquinol(10) (rxn37036; gapfilling)
NADP + DPR <=> NADPH + H+ + DPX (rxn37037; gapfilling)
NAD + DPR <=> NADH + H+ + DPX (rxn37038; gapfilling)
NADPH + H+ + DPX <=> NADP + decaprenylphosphoryl-beta-D-arabinofuranose (rxn37039; gapfilling)
NADH + H+ + DPX <=> NAD + decaprenylphosphoryl-beta-D-arabinofuranose (rxn37040; gapfilling)
D-Proline + Ubiquinone-8 => H+ + 1-Pyrroline-2-carboxylate + Ubiquinol-8 (rxn37041; gapfilling)
D-Proline + Ubiquinone-9 => H+ + 1-Pyrroline-2-carboxylate + ubiquinol(9) (rxn37042; gapfilling)
D-Proline + Ubidecarenone => H+ + 1-Pyrroline-2-carboxylate + ubiquinol(10) (rxn37043; gapfilling)
H+ + Nitrate + Phytonadiol => H2O + Nitrite + Vitamin K1 (rxn37044; gapfilling)
H+ + Nitrate + 2-Demethylmenaquinol 8 => H2O + Nitrite + 2-Demethylmenaquinone 8 (rxn37045; gapfilling)
H+ + Nitrate + ubiquinol(9) => H2O + Nitrite + Ubiquinone-9 (rxn37046; gapfilling)
H+ + Nitrate + ubiquinol(10) => H2O + Nitrite + Ubidecarenone (rxn37047; gapfilling)
Formate + H+ + Vitamin K1 => CO2 + Phytonadiol (rxn37048; gapfilling)
Formate + H+ + 2-Demethylmenaquinone 8 => CO2 + 2-Demethylmenaquinol 8 (rxn37049; gapfilling)
Formate + H+ + Ubiquinone-8 => CO2 + Ubiquinol-8 (rxn37050; gapfilling)
Formate + H+ + Ubiquinone-9 => CO2 + ubiquinol(9) (rxn37051; gapfilling)
Formate + H+ + Ubidecarenone => CO2 + ubiquinol(10) (rxn37052; gapfilling)
Vitamin K1 + 9,9'-Di-cis-zeta-carotene => Phytonadiol + 7,9,9'-tricis-Neurosporene (rxn37053; gapfilling)
9,9'-Di-cis-zeta-carotene + 2-Demethylmenaquinone 8 <=> 2-Demethylmenaquinol 8 + 7,9,9'-tricis-Neurosporene (rxn37054; gapfilling)
9,9'-Di-cis-zeta-carotene + Ubiquinone-8 <=> Ubiquinol-8 + 7,9,9'-tricis-Neurosporene (rxn37055; gapfilling)
Ubiquinone-9 + 9,9'-Di-cis-zeta-carotene <=> 7,9,9'-tricis-Neurosporene + ubiquinol(9) (rxn37056; gapfilling)
Ubidecarenone + 9,9'-Di-cis-zeta-carotene <=> 7,9,9'-tricis-Neurosporene + ubiquinol(10) (rxn37057; gapfilling)
Vitamin K1 + 7,9,9'-tricis-Neurosporene => Phytonadiol + 7,9,7',9'-Tetra-cis-lycopene (rxn37058; gapfilling)
2-Demethylmenaquinone 8 + 7,9,9'-tricis-Neurosporene <=> 7,9,7',9'-Tetra-cis-lycopene + 2-Demethylmenaquinol 8 (rxn37059; gapfilling)
Ubiquinone-8 + 7,9,9'-tricis-Neurosporene <=> 7,9,7',9'-Tetra-cis-lycopene + Ubiquinol-8 (rxn37060; gapfilling)
Ubiquinone-9 + 7,9,9'-tricis-Neurosporene <=> 7,9,7',9'-Tetra-cis-lycopene + ubiquinol(9) (rxn37061; gapfilling)
Ubidecarenone + 7,9,9'-tricis-Neurosporene <=> 7,9,7',9'-Tetra-cis-lycopene + ubiquinol(10) (rxn37062; gapfilling)
H2O + Pyruvate + Ubiquinone-9 => CO2 + Acetate + ubiquinol(9) (rxn37076; gapfilling)
H2O + Pyruvate + Ubidecarenone => CO2 + Acetate + ubiquinol(10) (rxn37077; gapfilling)
UDP-glucose + SALC <=> UDP + H+ + 2-O-beta-glucopyranosylsalicylic acid (rxn37086; gapfilling)
UDP-glucose + SALC <=> UDP + 2-hydroxybenzoic acid glucose ester (rxn37087; gapfilling)
UDP-glucose + Benzoate <=> UDP + benzenecarboxylic acid beta-D-glucose ester (rxn37088; gapfilling)
UDP-glucose + Gentisate <=> UDP + H+ + 2,5-dihydroxybenzoate 5-O-beta-D-glucoside (rxn37091; gapfilling)
UDP-glucose + di-trans,poly-cis-Undecaprenyl phosphate <=> UMP + alpha-D-glucopyranosyl-diphosphoundecaprenol (rxn37093; gapfilling)
UDP-glucose + alpha-D-glucopyranosyl-diphosphoundecaprenol <=> UDP + H+ + D-Glc-beta-(1,4)-Glc-alpha-1-diphosphoundecaprenol (rxn37094; gapfilling)
UDP-glucose + GlcA-beta-(1,2)-D-Man-alpha-(1,3)-D-Glc-beta-(1,4)-Glc-alpha-1-diphosphoundecaprenol <=> UDP + H+ + Glc-alpha-(1,4)-GlcA-beta-(1,2)-D-Man-alpha-(1,3)-D-Glc-beta-(1,4)-Glc-alpha-1-diphosphoundecaprenol (rxn37095; gapfilling)
UDP-glucose + Glc-alpha-(1,4)-GlcA-beta-(1,2)-D-Man-alpha-(1,3)-D-Glc-beta-(1,4)-Glc-alpha-1-diphosphoundecaprenol <=> UDP + H+ + Glc-beta-(1,6)-Glc-alpha-(1,4)-GlcA-beta-(1,2)-D-Man-alpha-(1,3)-D-Glc-beta-(1,4)-Glc-alpha-1-diphosphoundecaprenol (rxn37096; gapfilling)
UDP-glucose + Anthranilate <=> UDP + 1-O-beta-D-Glucopyranosyl anthranilate (rxn37097; gapfilling)
UDP-glucose + 3-Phosphoglycerate <=> UDP + H+ + 2-O-(alpha-D-Glucopyranosyl)-3-phospho-D-glycerate (rxn37102; gapfilling)
NADH + H+ + 2,5-diketo-D-gluconate <=> NAD + L-Sorbosonate (rxn37103; gapfilling)
UDP-glucose + Cholesterol <=> UDP + H+ + Cholesteryl-beta-D-glucoside (rxn37109; gapfilling)
O2 + Methane + Phytonadiol => H2O + Methanol + Vitamin K1 (rxn37113; gapfilling)
O2 + H+ + Quinol + Methane => H2O + Methanol + p-Benzosemiquinone (rxn37114; gapfilling)
O2 + Methane + 2-Demethylmenaquinol 8 => H2O + Methanol + 2-Demethylmenaquinone 8 (rxn37115; gapfilling)
O2 + Methane + Ubiquinol-8 => H2O + Methanol + Ubiquinone-8 (rxn37117; gapfilling)
O2 + Methane + ubiquinol(9) => H2O + Methanol + Ubiquinone-9 (rxn37118; gapfilling)
O2 + Methane + ubiquinol(10) => H2O + Methanol + Ubidecarenone (rxn37119; gapfilling)
2 Vitamin K1 + 9,9'-Di-cis-zeta-carotene => 2 Phytonadiol + 7,9,7',9'-Tetra-cis-lycopene (rxn37128; gapfilling)
9,9'-Di-cis-zeta-carotene + 2 2-Demethylmenaquinone 8 => 7,9,7',9'-Tetra-cis-lycopene + 2 2-Demethylmenaquinol 8 (rxn37129; gapfilling)
9,9'-Di-cis-zeta-carotene + 2 Ubiquinone-8 <=> 7,9,7',9'-Tetra-cis-lycopene + 2 Ubiquinol-8 (rxn37130; gapfilling)
2 Ubiquinone-9 + 9,9'-Di-cis-zeta-carotene <=> 7,9,7',9'-Tetra-cis-lycopene + 2 ubiquinol(9) (rxn37131; gapfilling)
2 Ubidecarenone + 9,9'-Di-cis-zeta-carotene <=> 7,9,7',9'-Tetra-cis-lycopene + 2 ubiquinol(10) (rxn37132; gapfilling)
H2O + beta-D-glucopyranoside, 2-[[[(1-hydroxy-6-oxo-2-cyclohexen-1-yl)carbonyl]oxy]methyl]phenyl => beta-D-Glucose + 2-cyclohexene-1-carboxylic acid, 1-hydroxy-6-oxo-, (2-hydroxyphenyl)methyl ester (rxn37150; gapfilling)
O2 + 2 Ubiquinol-8 => 2 H2O + 2 Ubiquinone-8 (rxn37154; gapfilling)
O2 + 2 ubiquinol(9) => 2 H2O + 2 Ubiquinone-9 (rxn37155; gapfilling)
O2 + 2 ubiquinol(10) => 2 H2O + 2 Ubidecarenone (rxn37156; gapfilling)
4-Oxalocrotonate <=> (3E)-2-oxohex-3-enedioate (rxn37160; gapfilling)
NAD + dTDP-4-oxo-2,6-dideoxy-alpha-D-glucose <=> NADH + H+ + dTDP 1-ester with (6R)-5,6-dihydro-4-hydroxy-6-methyl-5-oxo-2H-pyran (rxn37161; gapfilling)
NADP + CoA + hexanal <=> NADPH + H+ + Hexanoyl-CoA (rxn37162; gapfilling)
NAD + CoA + hexanal <=> NADH + H+ + Hexanoyl-CoA (rxn37163; gapfilling)
NADPH + H+ + 4-Hydroxybutyryl-CoA <=> NADP + CoA + 4-hydroxybutanal (rxn37164; gapfilling)
NADH + H+ + 4-Hydroxybutyryl-CoA <=> NAD + CoA + 4-hydroxybutanal (rxn37165; gapfilling)
NADPH + H+ + 4-hydroxybutanal <=> NADP + 1,4 butylene glycol (rxn37166; gapfilling)
NADH + H+ + 4-hydroxybutanal <=> NAD + 1,4 butylene glycol (rxn37167; gapfilling)
NADPH + H+ + 5-keto-4-deoxyuronate <=> NADP + 2-keto-3-deoxygluconate (rxn37174; gapfilling)
NADH + H+ + 5-keto-4-deoxyuronate <=> NAD + 2-keto-3-deoxygluconate (rxn37175; gapfilling)
NADPH + H+ + CDP-D-xylulose <=> NADP + CDP-D-arabinitol (rxn37179; gapfilling)
NADH + H+ + CDP-D-xylulose <=> NAD + CDP-D-arabinitol (rxn37180; gapfilling)
NADH + H+ + 2 Farnesyldiphosphate => NAD + 2 PPi + Supraene (rxn37182; gapfilling)
L-Serine + phosphatidylethanolamine (dioctadecanoyl, n-C18:0) <=> Aminoethanol + phosphatidylserine (dioctadecanoyl, n-C18:0) (rxn37192; gapfilling)
L-Serine + 1,2-dipalmitoyl-phosphatidyl-ethanolamine <=> Aminoethanol + 1,2-dipalmitoyl-phosphatidylserine (rxn37193; gapfilling)
Palmitoyl-CoA + 1-Palmitoylglycerol 3-phosphate => CoA + dipalmitoyl phosphatidate (rxn37217; gapfilling)
strcoa + 1-octadecanoyl-sn-glycerol 3-phosphate => CoA + distearoyl phosphatidate (rxn37219; gapfilling)
NAD + 5,10-Methylenetetrahydromethanopterin <=> NADH + 5,10-Methenyltetrahydromethanopterin (rxn37236; gapfilling)
O2 + 16-Hydroxypalmitate => H2O2 + 16-Oxo-palmitate (rxn37246; gapfilling)
O2 + 18-Hydroxyoleate => H2O2 + 18-Oxooleate (rxn37247; gapfilling)
O2 + 22-Hydroxydocosanoate => H2O2 + 22-Oxo-docosanoate (rxn37248; gapfilling)
CDPcholine + 1,2-dipalmitoylglycerol => CMP + H+ + 1,2-dihexadecanoyl-sn-glycero-3-phosphocholine (rxn37255; gapfilling)
ADPglucose + beta-D-Fructose <=> ADP + H+ + Sucrose (rxn37263; gapfilling)
ADPglucose + beta-D-fructopyranose <=> ADP + H+ + Sucrose (rxn37264; gapfilling)
CDP-glucose + beta-D-Fructose <=> H+ + Sucrose + CDP (rxn37265; gapfilling)
UDP-glucose + beta-D-Fructose <=> UDP + H+ + Sucrose (rxn37266; gapfilling)
GDP-glucose + beta-D-Fructose <=> GDP + H+ + Sucrose (rxn37267; gapfilling)
CDP-glucose + beta-D-fructopyranose <=> H+ + Sucrose + CDP (rxn37268; gapfilling)
GDP-glucose + beta-D-fructopyranose <=> GDP + H+ + Sucrose (rxn37270; gapfilling)
NADH + O2 + H+ + indol => H2O + NAD + Indolin-2-one (rxn37271; gapfilling)
NADH + O2 + H+ + Indolin-2-one => H2O + NAD + Dioxindole (rxn37272; gapfilling)
NADH + O2 + H+ + Dioxindole => H2O + NAD + HBOA (rxn37273; gapfilling)
NADH + O2 + H+ + HBOA => H2O + NAD + DIBOA (rxn37274; gapfilling)
H+ + Dihydrolipoate + ribose-1-arsenate <=> Arsenite + (R)-Lipoic acid + beta-D-Ribofuranose (rxn37275; gapfilling)
UDP-glucose + DIBOA <=> UDP + H+ + (2R)-4-hydroxy-3-oxo-3,4-dihydro-2H-1,4-benzoxazin-2-yl beta-D-glucopyranoside (rxn37276; gapfilling)
Phosphate + UDP-L-arabinofuranose => UDP + H+ + beta-L-Arabinose 1-phosphate (rxn37281; gapfilling)
NAD + Sorbitol <=> NADH + H+ + beta-D-Fructose (rxn37282; gapfilling)
(R)-3-hydroxydecanoyl-CoA <=> H2O + (2E)-Decenoyl-CoA (rxn37285; gapfilling)
ATP + CoA + Arachidic acid => PPi + AMP + Icosanoyl-CoA (rxn37323; gapfilling)
ATP + CoA + Docosanoate => PPi + AMP + Behenoyl-CoA (rxn37324; gapfilling)
UDP-glucose + IdB 1027 <=> UDP + H+ + cyanidin 5-O-beta-D-glucoside (rxn37342; gapfilling)
UDP-glucose + cyanidin 5-O-beta-D-glucoside <=> UDP + cyanidin-3,5-diglucoside (rxn37343; gapfilling)
ATP + NADPH + H+ + 2,4-substituted-furan phosphate <=> NADP + ADP + Phosphate + 2-furaldehyde phosphate (rxn37347; gapfilling)
ATP + NADH + H+ + 2,4-substituted-furan phosphate <=> NAD + ADP + Phosphate + 2-furaldehyde phosphate (rxn37348; gapfilling)
NADH + O2 + H+ + PNP <=> H2O + NAD + Nitrite + Chinone (rxn37365; gapfilling)
NADP + alpha-L-Arabinose <=> NADPH + H+ + L-Arabinono-1,4-lactone (rxn37370; gapfilling)
NADP + beta-L-Arabinose <=> NADPH + H+ + L-Arabinono-1,4-lactone (rxn37371; gapfilling)
H2O + NAD + 2,5-Dioxopentanoate <=> NADH + 2-Oxoglutarate + 2 H+ (rxn37372; gapfilling)
NADPH + O2 + H+ + GIPA => H2O + NADP + GALO (rxn37378; gapfilling)
NADH + O2 + H+ + GIPA => H2O + NAD + GALO (rxn37379; gapfilling)
NADP + L-2-aminopropan-1-ol <=> NADPH + H+ + L-2-aminopropionaldehyde (rxn37380; gapfilling)
NAD + L-2-aminopropan-1-ol <=> NADH + H+ + L-2-aminopropionaldehyde (rxn37381; gapfilling)
H2O + NADP + L-2-aminopropionaldehyde <=> NADPH + L-Alanine + 2 H+ (rxn37382; gapfilling)
H2O + NAD + L-2-aminopropionaldehyde <=> NADH + L-Alanine + 2 H+ (rxn37383; gapfilling)
NADPH + H+ + GDP-4-dehydro-3,6-dideoxymannose <=> NADP + GDP-L-colitose (rxn37384; gapfilling)
NADH + H+ + GDP-4-dehydro-3,6-dideoxymannose <=> NAD + GDP-L-colitose (rxn37385; gapfilling)
UDP-glucose + Oleanoic acid 3-O-glucuronide <=> UDP + oleanolate 3-beta-D-glucuronoside-28-glucoside (rxn37387; gapfilling)
UDP-glucose + oleanolate 3-beta-D-glucuronoside-(3,1)-galactoside <=> UDP + oleanolate 3-beta-D-glucuronoside-(3,1)-galactoside-28-glucoside (rxn37388; gapfilling)
UDP-glucose + oleanolate-3-beta-D-glucuronoside-(3,1)-galactoside-(4,1)-glucoside <=> UDP + oleanolate-3-beta-D-glucuronoside-(3,1)-galactoside-(4,1)-glucoside-28-glucoside (rxn37389; gapfilling)
UDP-glucose + oleanolate 3-beta-D-glucuronoside-(3,1)-galactoside-28-glucoside <=> UDP + H+ + oleanolate-3-beta-D-glucuronoside-(3,1)-galactoside-(4,1)-glucoside-28-glucoside (rxn37390; gapfilling)
UDP-glucose + oleanolate 3-beta-D-glucuronoside-(3,1)-galactoside <=> UDP + H+ + oleanolate-3-beta-D-glucuronoside-(3,1)-galactoside-(4,1)-glucoside (rxn37391; gapfilling)
UDP-glucose + (3-beta,4-alpha)-3,23-Dihydroxyolean-12-en-28-oic acid <=> UDP + H+ + 3-Glc-hederagenin (rxn37397; gapfilling)
UDP-glucose + (3-beta,4-alpha)-3,23-Dihydroxyolean-12-en-28-oic acid <=> UDP + 28-Glc-hederagenin (rxn37398; gapfilling)
NADPH + O2 + H+ + phenazine-1-carboxylic acid => H2O + NADP + 1-phenazinecarboxylic acid, 2-hydroxy (rxn37404; gapfilling)
NADH + O2 + H+ + phenazine-1-carboxylic acid => H2O + NAD + 1-phenazinecarboxylic acid, 2-hydroxy (rxn37405; gapfilling)
UDP-glucose + Trichloroethanol <=> UDP + H+ + trichloroethanol glucoside (rxn37407; gapfilling)
NADPH + O2 + H+ + 2-methylbutyronitrile => H2O + NADP + (2R)-2-Hydroxy-2-methylbutanenitrile (rxn37423; gapfilling)
NADH + O2 + H+ + Linoleate => H2O + NAD + Vernolic acid (rxn37426; gapfilling)
UDP-glucose + 4-Amino-2,6-dinitrotoluene => UDP + H+ + 4-ADNT glucoside (rxn37430; gapfilling)
UDP-glucose + galactosyl-glucosyl-(heptosyl)3-Kdo2-lipid A-bisphosphate <=> UDP + H+ + galactosyl-(glucosyl)2-(heptosyl)3-Kdo2-lipid A-bisphosphate (rxn37437; gapfilling)
UDP-glucose + galactosyl-(glucosyl)2-(heptosyl)3-Kdo2-lipid A-bisphosphate <=> UDP + H+ + galactosyl-(glucosyl)3-(heptosyl)3-Kdo2-lipid A-bisphosphate (rxn37438; gapfilling)

These steps belong to the pathway Other reactions. (part 36 of 37)